Mouse Ext1 PMID:21093315
Organism: Mus musculus
Type: Gene Ontology causal activity model

Steps, upstream to downstream:
1. activity of Ext1 [mutant phenotype: PMID 21093315]
   is causally upstream of or within leukocyte tethering or rolling [mutant phenotype: PMID 21093315]

2. activity of Ext1 [mutant phenotype: PMID 21093315]
   is causally upstream of or within step 3 (hypersensitivity) [mutant phenotype: PMID 21093315]

3. hypersensitivity
   part of: immune system process [PMID 21093315]

4. activity of Ext1 [mutant phenotype: PMID 21093315]
   is causally upstream of or within step 5 (lymphocyte migration into lymphoid organs) [mutant phenotype: PMID 21093315]

5. lymphocyte migration into lymphoid organs
   part of: immune system process [PMID 21093315]

6. activity of Ext1 [mutant phenotype: PMID 21093315]
   is causally upstream of or within step 7 (lymphocyte adhesion to endothelial cell of high endothelial venule) [mutant phenotype: PMID 21093315]

7. lymphocyte adhesion to endothelial cell of high endothelial venule
   part of: immune system process [PMID 21093315]

8. activity of Ext1 [mutant phenotype: PMID 21093315]
   is causally upstream of or within step 9 (dendritic cell migration) [mutant phenotype: PMID 21093315]

9. dendritic cell migration
   part of: immune system process [PMID 21093315]

10. activity of Ext1 [mutant phenotype: PMID 21093315]
   is causally upstream of or within step 11 (cell adhesion mediated by integrin) [mutant phenotype: PMID 21093315]

11. cell adhesion mediated by integrin
   part of: antigen processing and presentation (part of immune system process) [PMID 21093315]

Gene products: Ext1